Pathway signalling starts with the binding of insulin or growth factors to insulin receptors
Necessity to evaluate PI3K/Akt signalling pathway in proarrhythmia. Martin Ezeani, et al. Open Heart. 2017;4(2):e000596. PMC5729307, F2

The pathway signalling starts with the binding of insulin or growth factors to insulin receptors. This binding in turn activates PI3K. Activated PI3K converts PIP2 to PIP3. These PIPs then mop up PDK1 and Akt to the cell membrane. When PDK1 and Akt are taken to the cell membrane, Akt gets activated and phosphorylated. Phosphorylation and activation of Akt phosphorylate and inactivate TSC1 and TSC2. The consequence of this in turn is the activation of Rheb and mTOR1, part of the two functional complexes of mTOR. At this point, AMPK, an energy sensor that detects changes in the intracellular ATP/AMP ratio, comes in and directly phosphorylate TSC2. This phosphorylation is very significant as it conditions TSC2 for further phosphorylation by GSK3. Further phosphorylation of TSC2 by GSK3 inhibits mTOR1. Amino acid availability activates mTORC1 via Rag GTPases. The PI3K downstream effectors including Akt, PIP3, mTOR, GSK3 and PDK1 regulate cell growth, proliferation and survival. Akt, PIP3, GSK3 and PDK1 downstream of PI3K effect the ion channels. The tyrosine kinase inhibitors that block the ion channels and/or enhance cancer management act on some of these effectors and effect their signalling, thereby causing cardiovascular toxicity and APD elongation, through interactions with the ion channels in the heart, conversely. APD, action potential duration; GSK3, glycogen synthase kinase 3; PDK1, phosphoinositide-dependent kinase 1; PIP3, phosphatidylinositol (3,4,5)-trisphosphate; TSC, tuberous sclerosis.

Candidate Homo sapiens genes, from OCR of the figure and alias matching: PDK1, PTEN, RHEB
Candidate Mus musculus genes, from OCR of the figure and alias matching: Pdk1, Pten, Rheb
